Pathway figure: Key drug targets and corresponding treatment agents and mechanisms
Paper: Cancer stem cell-driven drug resistance in colorectal carcinoma: molecular aspects and therapeutic potentials. Minfeng Zhou, et al. Mol Cancer. 2026;25(NA). PMC12951977, F2
Candidate Homo sapiens genes, from OCR of the figure and alias matching: EGF, EGFR, MTOR, CTNNB1, HGF

Caption: Key drug targets and corresponding treatment agents and mechanisms. Immune checkpoint interactions between T cells and CRC cells are modulated by PD-1 (on T cells) binding to PD-L1 (on CRC cells), inhibited by Pembrolizumab and Nivolumab, while CTLA-4 (on T cells) binding to B7 (on CRC cells) is blocked by Ipilimumab and Tremelimumab. Intracellularly, the RAS/RAF/MEK/ERK pathway is activated following the binding of the epidermal growth factor (EGF) to EGFR, with targets including RAS (modulated by Vemurafenib, Dabrafenib, Regorafenib, Encorafenib), MEK (Binimetinib, Trametinib), and ERK. Concurrently, the PI3K/AKT/mTOR pathway is also initiated by EGFR, where PI3K is targeted by Alpelisib, Taselisib, AKT by Ipatasertib, and mTOR by Everolimus, Temsirolimus. The Wnt/β-catenin pathway is modulated by hepatocyte growth factor (HGF) binding to c-MET (targeted by Rilotumumab (HGF) and Onartuzumab (c-MET)) and directly by PKF115-584 targeting β-catenin. Moreover, EGFR is directly inhibited by Cetuximab, Panitumumab, Lapatinib, while the vascular endothelial growth factor (VEGF)-VEGFR axis is targeted by Bevacizumab, Ziv-aflibercept (VEGF-directed) or Ramucirumab, Fruquintinib (VEGFR-directed). Finally, chemotherapeutic agents promote DNA damage via multiple mechanisms. For instance, irinotecan causes double-strand breaks, Oxaliplatin induces interstrand crosslinks, and 5-Fluorouracil induces base pair mismatches. Abbreviations: CTLA-4, Cytotoxic T-lymphocyte-associated protein 4; PD-1, Programmed cell death protein 1; PD-L1, Programmed death-ligand 1; EGFR, Epidermal growth factor receptor; VEGFR, Vascular endothelial growth factor receptor; mTOR, Mammalian target of rapamycin; CRC, Colorectal cancer
